Curated chemical-gene interactions, Comparative Toxicogenomics Database
Organism: Canis lupus familiaris

The compound results in decreased activity of protein:
- ADRB1 (PMID 8100704)

Compound: YM 16151-1 (MeSH C064876)
